Using field evaluation and systematic iteration to rationalize the accumulation of omega‐3 long‐chain polyunsaturated fatty acids in transgenic Camelina sativa
Using field evaluation and systematic iteration to rationalize the accumulation of omega‐3 long‐chain polyunsaturated fatty acids in transgenic Camelina sativa . Lihua Han, et al. Plant Biotechnol J. 2022 Sep;20(9):1833-1852. PMC9398312, F1

Schematic representation of omega‐3 long‐chain polyunsaturated fatty acid biosynthetic pathway. Schematic representation of omega‐3 long‐chain polyunsaturated fatty acid EPA and DHA biosynthetic pathway. The desaturase and elongase enzymatic conversion of fatty acids and the various routes for substrate flux are indicated. Endogenous activities (FAD2, FAD3) are shown in black. Transgenic activities are as follows: Δ6 DES = Δ6‐desaturase; Δ6 ELO = Δ6‐elongase; Δ5 DES = Δ5‐desaturase; Δ12 DES = Δ12‐desaturase; w3 DES = w3‐desaturase; Δ15 DES = Δ15‐desaturase; Δ5 ELO = Δ5‐elongase; and Δ4 DES = Δ4‐desaturase.
